L-isoleucine biosynthesis in Methanocorpusculum labreanum (strain ATCC 43576 / DSM 4855 / Z)

Class: Amino-acid biosynthesis

Sub-pathway: L-isoleucine from 2-oxobutanoate
Step 2 of 4: Ketol-acid reductoisomerase (NADP(+)), gene ilvC (Mlab_0602), UniProt A2SR20, EC 1.1.1.86
  (2R)-2,3-dihydroxy-3-methylbutanoate + NADP(+) = (2S)-2-acetolactate + NADPH + H(+) [RHEA:22068]
  (2R,3R)-2,3-dihydroxy-3-methylpentanoate + NADP(+) = (S)-2-ethyl-2-hydroxy-3-oxobutanoate + NADPH + H(+) [RHEA:13493]
  Cofactors: Mg(2+)
  Evidence for the pathway: by sequence model
